GOLIM4 (golgi integral membrane protein 4)
Signalling relations curated in SPIKE. Organism: Homo sapiens.

- Upstream: MYC activates (+) GOLIM4 by transcription regulation. MYC putative target genes [Zeller 2006, PMID 17093053]